dimethyl sulfone degradation (MetaCyc pathway; reactions matched in BKMS-react)

- dimethylsulfone reductase (EC 1.8.1.17): dimethyl sulfoxide + H2O + NAD+ = dimethyl sulfone + NADH + H+
   note: natural substrates
   ids: MetaCyc RXN-9762; BRENDA BR49576
Gene names in square brackets are Swiss-Prot proteins with that EC number.